Pathway figure: Translational Strategies to Target Metastatic Bone Disease
Paper: Translational Strategies to Target Metastatic Bone Disease. Gabriel M. Pagnotti, et al. Cells. 2022 Apr;11(8):1309. PMC9030480, F2
Text mining of the figure suggests these Homo sapiens genes: CCL2, TARP, PTH

Caption: Therapeutic approaches to treat metastatic disease are varied, eliciting anti-tumor properties although not without secondary effects to the surrounding musculoskeletal tissues. (A) Surgical removal of diseased tissue typically includes amputation, heightening skeletal morbidity. Pharmacological blockade or surgical removal of tissues that produce sex steroids to limit tumor progression can act negatively on musculoskeletal tissue, as estrogens and testosterones are major regulators of physiological bone remodeling. (B) Chemotherapeutic drugs, particularly in combination with bone-targeted agents (C) are employed in combination and in varying time schemas to attack tumor in bone while suppressing heightened resorption with anti-resorptive drugs. (D) TGF-β pathway inhibitors have been tested for their efficacy in reducing tumor burden in preclinical animal models and clinical trials. Small molecules with radioactive properties, such as radium-223, exhibit dual targeting properties to reduce tumor burden and improve bone health in metastatic bone diseases. (E) Many radiation therapies are a means of targeting difficult to reach tumors and as a palliative care approach; however, damage to nearby bone tissue and the underlying stem cell pool can increase fracture risk for patients treated following high-dose radiation. (F) The burgeoning field of immunotherapies utilize CAR-T and other antigen-presenting schemas to activate lymphocytes to target tumor cells, while (G) senolytic compounds are being explored as a means to induce tumor cell senescence. Patients with metastatic bone disease exhibit a high degree of bone pain; therefore, palliation casts a wide net, with (H) interventions ranging from tumor ablation to pharmacological suppression of pain receptors. (Note: Red arrows indicate adverse effect on bone).
